Organism: Homo sapiens

Regulation collected from pathway and interaction resources:
1. Signalling regulators without a cited paper, each inhibits [this gene product]: IL36RN [CellChatDB-cofactors]
2. CEBPB (CCAAT/enhancer-binding protein beta) induces transcription of [this gene product] [CytReg; PMID 26066982]

Intercellular roles and location: ecm, intracellular, ligand, secreted

Target: IL36A
Identifier: Q9UHA7
Protein name: Interleukin-36 alpha